# LysR regulon

Organism: Erwinia carotovora subsp. atroseptica SCRI1043
Source: RegPrecise 3
Regulator type: Transcription factor
Size: 2 genes in 2 operons
Method: comparative genomics reconstruction; positions are relative to the first gene's start codon

Regulated operons:
- lysR. Site: TTATTCATTTCTGATATG at -46 (score 5). Genes: lysR (ECA3653): Transcriptional activator protein LysR.
- lysA. Site: CATATCAGAAATGAATAA at -107 (score 5). Genes: lysA (ECA3652): Diaminopimelate decarboxylase (EC 4.1.1.20).

Biological process: Lysine biosynthesis
Effector: LL-2,6-Diaminopimelate
Regulator family: LysR
Regulator locus tag: ECA3653
Regulog: LysR - Enterobacteriales
